Organism: Salinispora tropica (strain ATCC BAA-916 / DSM 44818 / JCM 13857 / NBRC 105044 / CNB-440)

Member: Proteasome-associated ATPase, gene arc (Strop_2241), UniProt A4X741
  Function: ATPase which is responsible for recognizing, binding, unfolding and translocation of pupylated proteins into the bacterial 20S proteasome core particle. May be essential for opening the gate of the 20S proteasome via an interaction with its C-terminus, thereby allowing substrate entry and access to the site of proteolysis. Thus, the C-termini of the proteasomal ATPase may function like a 'key in a lock' to induce gate opening and therefore regulate proteolysis.
  Evidence for the pathway: by sequence model
Member: Pup--protein ligase, gene pafA (Strop_2247), UniProt A4X747, EC 6.3.1.19
  ATP + [prokaryotic ubiquitin-like protein]-L-glutamate + [protein]-L-lysine = ADP + phosphate + N(6)-([prokaryotic ubiquitin-like protein]-gamma-L-glutamyl)-[protein]-L-lysine.
  Evidence for the pathway: by sequence model
Member: Proteasome subunit alpha, gene prcA (Strop_2245), UniProt A4X745
  Regulation: The formation of the proteasomal ATPase ARC-20S proteasome complex, likely via the docking of the C-termini of ARC into the intersubunit pockets in the alpha-rings, may trigger opening of the gate for substrate entry. Interconversion between the open-gate and close-gate conformations leads to a dynamic regulation of the 20S proteasome proteolysis activity.
  Location: Cytoplasm
  Function: Component of the proteasome core, a large protease complex with broad specificity involved in protein degradation.
  Evidence for the pathway: by sequence model
Member: Proteasome subunit beta 1, gene prcB1 (Strop_1015), UniProt A4X3P0, EC 3.4.25.1
  Cleavage of peptide bonds with very broad specificity.
  Regulation: The formation of the proteasomal ATPase ARC-20S proteasome complex, likely via the docking of the C-termini of ARC into the intersubunit pockets in the alpha-rings, may trigger opening of the gate for substrate entry. Interconversion between the open-gate and close-gate conformations leads to a dynamic regulation of the 20S proteasome proteolysis activity.
  Location: Cytoplasm
  Evidence for the pathway: by sequence model
Member: Proteasome subunit beta 2, gene prcB2 (Strop_2244), UniProt A4X744, EC 3.4.25.1
  Cleavage of peptide bonds with very broad specificity.
  Regulation: The formation of the proteasomal ATPase ARC-20S proteasome complex, likely via the docking of the C-termini of ARC into the intersubunit pockets in the alpha-rings, may trigger opening of the gate for substrate entry. Interconversion between the open-gate and close-gate conformations leads to a dynamic regulation of the 20S proteasome proteolysis activity.
  Location: Cytoplasm
  Evidence for the pathway: by sequence model
Member: Prokaryotic ubiquitin-like protein Pup, gene pup (Strop_2243), UniProt A4X743
  Function: Protein modifier that is covalently attached to lysine residues of substrate proteins, thereby targeting them for proteasomal degradation. The tagging system is termed pupylation.
  Evidence for the pathway: by sequence model

Pathway: proteasomal Pup-dependent pathway (protein degradation) in Salinispora tropica (strain ATCC BAA-916 / DSM 44818 / JCM 13857 / NBRC 105044 / CNB-440).
